Relations of Homo sapiens KRIT1 in Comparative Toxicogenomics Database, through Pathway Commons
This database curates links between chemicals and genes. Its gene-to-gene pairs are inferred by rule, often only because both genes are linked to the same chemical, so the cited papers may not show a direct effect.

KRIT1 is affected by (-)-epigallocatechin 3-gallate [PMID 22079256]; 2-methylcholine [PMID 21179406]; CGP 52608 [PMID 28238834]; FR900359 [PMID 37730182]; Resveratrol [PMID 23557933]; acrolein [PMID 32699268]; all-trans-retinoic acid [PMID 33167477]; alpha-pinene [PMID 32699268]; aristolochic acid A [PMID 33212167]; atrazine [PMID 22378314]; benzo[a]pyrene diol epoxide I [PMID 19150397, 20018196]; bis(2-ethylhexyl) phthalate [PMID 31163220]; bisphenol A [PMID 25181051, 34947998, 36232920]; bortezomib [PMID 20977926]; cocaine [PMID 18000554]; cyclosporin A [PMID 25562108]; folic acid [PMID 21867686]; hydrogen peroxide [PMID 20044591]; irinotecan [PMID 18927307]; methylmercury chloride [PMID 28001369]; ozone [PMID 32699268]; paracetamol [PMID 21420995, 33387578]; pentanal [PMID 26079696]; perfluorooctane-1-sulfonic acid [PMID 27153767]; potassium chromate [PMID 22079256].
KRIT1 is affected by quercetin [PMID 21632981]; sodium arsenite [PMID 30528433]; taurine [PMID 16579726]; volatile organic compound [PMID 32699268].
KRIT1 is in a complex with RORA.